Regulon: MYB26 regulon
Species: Arabidopsis thaliana
Database: ATRM (Arabidopsis Transcriptional Regulatory Map)
Regulator gene: AT3G13890, myb domain protein 26

Activated targets (6):
- IRX12 (AT2G38080), Laccase/Diphenol oxidase family protein: PMID 19327132
- EMB2301 (AT2G46770), NAC (No Apical Meristem) domain transcriptional regulator superfamily protein: PMID 17329564, 17890373
- ANAC066 (AT3G61910), NAC domain protein 66: PMID 17329564, 17890373
- IRX1 (AT4G18780), cellulose synthase family protein: PMID 19327132
- IRX3 (AT5G17420), Cellulose synthase family protein: PMID 19327132
- IRX8 (AT5G54690), galacturonosyltransferase 12: PMID 19327132
